MNXR203261: reaction in the MetaNetX namespace

Reaction: hexadecanoyl-[ACP] + N-[(3R)-3-hydroxyhexadecanoyl]-glycine = holo-[ACP] + N-[(3R)-3-(hexadecanoyloxy)hexadecanoyl]-glycine
Not balanced or not checked.

The same reaction in each source database:
- Rhea 80959: N-[(3R)-3-hydroxyhexadecanoyl]-glycine + hexadecanoyl-[ACP] = N-[(3R)-3-(hexadecanoyloxy)hexadecanoyl]-glycine + holo-[ACP]
